Organism: Homo sapiens

Regulation collected from pathway and interaction resources:
- FOXP3 (Forkhead box protein P3) regulates transcription of [this gene product] [HTRIdb; PMID 20554955]

Intercellular roles and location: intracellular, transmembrane

Target: SC5D
Identifier: O75845
Protein name: Lathosterol oxidase